PIM1
Type: protein
Organism: Homo sapiens
Identifier: P11309
Protein name: Serine/threonine-protein kinase pim-1

Targets:
1. PIM1 down-regulates Apoptosis (phenotype) (indirect). PMID 16146838
2. PIM1 down-regulates Cell_death (phenotype) (indirect). PMID 16146838
3. PIM1 up-regulates the activity of ABCB1 by dephosphorylation at Ser683. PMID 24333728
4. PIM1 up-regulates the activity of ABCG2 by phosphorylation at Thr362. PMID 18056989
5. PIM1 up-regulates the activity of AR by phosphorylation. PMID 34697370
6. PIM1 up-regulates the activity of CDC25C by phosphorylation. PMID 16356754
7. PIM1 stabilizes CDKN1A by phosphorylation at Ser146, Thr145. PMID 31575057, PMID 20307683
8. PIM1 up-regulates the quantity of CXCR4 by phosphorylation at Ser339. PMID 26075720
9. PIM1 stabilizes EPAS1 by phosphorylation at Ser435. PMID 34211090
10. PIM1 up-regulates the quantity of FLT3 by phosphorylation at Tyr591. PMID 24040307
11. PIM1 up-regulates the activity of HBP1 by phosphorylation at Ser380, Ser372. PMID 28348080
12. PIM1 stabilizes HIF1A by phosphorylation at Thr455. PMID 34211090
13. PIM1 stabilizes MDM2 by phosphorylation at Ser166. PMID 18467333
14. PIM1 up-regulates MDM2 by phosphorylation at Ser186. PMID 18467333
15. PIM1 stabilizes MYC by phosphorylation at Ser62. PMID 29472550
16. PIM1 up-regulates the activity of MYC by phosphorylation. PMID 25280219
17. PIM1 up-regulates the activity of NFATC1 by phosphorylation at Ser153, Thr154, Thr339, Ser269, Ser245, Thr338, Ser335, Ser257, Ser256, Ser151. PMID 31730483
18. PIM1 up-regulates the activity of NOTCH1 by phosphorylation. PMID 27281612
19. PIM1 up-regulates the activity of PSMD2 by phosphorylation at Ser361. PMID 31843888
20. PIM1 up-regulates RELA by phosphorylation at Ser276. PMID 19911008
21. PIM1 up-regulates RPS19 by phosphorylation. PMID 16266891
22. PIM1 up-regulates the activity of RUNX1 by phosphorylation. PMID 16684349
23. PIM1 up-regulates the quantity of RUNX3 by phosphorylation. PMID 24266874
24. PIM1 up-regulates the activity of SKP2 by phosphorylation at Ser64, Thr417, Ser72. PMID 20663873
25. PIM1 up-regulates the activity of SMAD2 by phosphorylation. PMID 29472550
26. PIM1 up-regulates the activity of YWHAZ by phosphorylation at Ser64. PMID 34697370
27. PIM1 down-regulates the activity of AR by phosphorylation at Ser215. PMID 22986532
28. PIM1 down-regulates the activity of BAD by phosphorylation at Ser118, Ser99, Ser75. PMID 16403219
29. PIM1 down-regulates the activity of CDKN1B by phosphorylation at Thr198. PMID 18593906
30. PIM1 down-regulates CDKN1B by phosphorylation at Thr157. PMID 18593906
31. PIM1 down-regulates FOXO (protein family) by phosphorylation at Ser253, Thr32. PMID 18593906
32. PIM1 down-regulates the activity of FOXO3 by phosphorylation at Thr32. PMID 18593906
33. PIM1 down-regulates FOXO3 by phosphorylation at Ser253. PMID 18593906
34. PIM1 down-regulates the activity of FZR1 by phosphorylation. PMID 20663873
35. PIM1 down-regulates the activity of H3C1 by phosphorylation at Ser11. PMID 17643117
36. PIM1 down-regulates the activity of Histone H3 (protein family) by phosphorylation. PMID 17643117
37. PIM1 down-regulates MAP3K5 by phosphorylation at Ser83. PMID 19749799
38. PIM1 down-regulates MARK3 by phosphorylation at Ser96, Thr95, Thr90. PMID 15319445
39. PIM1 down-regulates the activity of NDRG1 by phosphorylation at Ser330. PMID 33398037
40. PIM1 down-regulates the activity of PLK1 by phosphorylation at Thr210. PMID 24771642
41. PIM1 destabilizes UHRF1 by phosphorylation at Ser311. PMID 28394343
42. PIM1 acts, with unknown effect, on RP9 by phosphorylation at Ser214, Ser212. PMID 10931201